Curated chemical-gene interactions, Comparative Toxicogenomics Database
Organism: Mus musculus

The compound results in increased expression of protein:
- Il1b, Mmp9, Vegfa (PMID 16230411)
- Hmox1 (PMID 16462769)

The compound results in increased cleavage of protein:
- Bcl2, Parp1 (PMID 16230411)

The compound results in increased expression of mRNA:
- Hmox1 (PMID 16462769)

The compound results in decreased expression of protein:
- Il10 (PMID 16230411)

Interactions in context:
- Celecoxib promotes the reaction [the compound results in increased cleavage of BCL2 protein] (PMID 16230411)
- N-(2-cyclohexyloxy-4-nitrophenyl)methanesulfonamide promotes the reaction [the compound results in increased cleavage of BCL2 protein] (PMID 16230411)
- EPO protein results in increased susceptibility to the compound (PMID 12006547)
- HMOX1 protein results in decreased susceptibility to the compound (PMID 16462769)
- Celecoxib inhibits the reaction [the compound results in decreased expression of IL10 protein] (PMID 16230411)
- N-(2-cyclohexyloxy-4-nitrophenyl)methanesulfonamide inhibits the reaction [the compound results in decreased expression of IL10 protein] (PMID 16230411)
- Celecoxib inhibits the reaction [the compound results in increased expression of IL1B protein] (PMID 16230411)
- the compound inhibits the reaction [the compound results in increased expression of IL1B protein] (PMID 16230411)
- Celecoxib inhibits the reaction [the compound results in increased expression of MMP9 protein] (PMID 16230411)
- the compound inhibits the reaction [the compound results in increased expression of MMP9 protein] (PMID 16230411)
- Celecoxib promotes the reaction [the compound results in increased cleavage of PARP1 protein] (PMID 16230411)
- N-(2-cyclohexyloxy-4-nitrophenyl)methanesulfonamide promotes the reaction [the compound results in increased cleavage of PARP1 protein] (PMID 16230411)
- Celecoxib inhibits the reaction [the compound results in increased expression of TNF protein] (PMID 16230411)
- the compound inhibits the reaction [the compound results in increased expression of TNF protein] (PMID 16230411)
- Celecoxib inhibits the reaction [the compound results in increased expression of VEGFA protein] (PMID 16230411)
- the compound inhibits the reaction [the compound results in increased expression of VEGFA protein] (PMID 16230411)

Effects on cell and tissue processes:
- Celecoxib promotes the reaction [the compound results in increased apoptotic process], in Mammary Glands, Animal, Cell Line, Tumor (PMID 16230411)
- the compound results in increased apoptotic process, in Mammary Glands, Animal, Cell Line, Tumor (PMID 16230411)
- the compound results in increased apoptotic process (PMID 16230411)
- N-(2-cyclohexyloxy-4-nitrophenyl)methanesulfonamide affects the reaction [the compound results in increased apoptotic process] (PMID 16230411)
- N-(2-cyclohexyloxy-4-nitrophenyl)methanesulfonamide promotes the reaction [the compound results in increased apoptotic process], in Mammary Glands, Animal, Cell Line, Tumor (PMID 16230411)
- Celecoxib promotes the reaction [the compound results in decreased cell population proliferation], in Mammary Glands, Animal, Cell Line, Tumor (PMID 16230411)
- the compound results in decreased cell population proliferation, in Mammary Glands, Animal, Cell Line, Tumor (PMID 16230411)
- N-(2-cyclohexyloxy-4-nitrophenyl)methanesulfonamide promotes the reaction [the compound results in decreased cell population proliferation], in Mammary Glands, Animal, Cell Line, Tumor (PMID 16230411)

Compound: Dihematoporphyrin Ether (MeSH D017323)
